Type: natural product

Targets:
- OATP1B1 [SLCO1B1] (inhibitor, inhibition; pKi 6.9; human; PMID 23571415)
- OATP1B3 [SLCO1B3] (inhibitor, inhibition; pKi 7.1; human; PMID 23571415)

Ligand: sarsagenin